Kinetic measurements of one enzymatic reaction
Homo sapiens: IMP dehydrogenase (EC 1.1.1.205).
  - forward direction; rate law Michaelis-Menten; recombinant; pH 8, 25 °C; Km(IMP) 4e-06 ± 1e-06 M, kcat 0.34 ± 0.03 s^-1, Vmax/Km(IMP) 7.9e+04 ± 1.3e+04 M^-1 s^-1
  - forward direction; rate law Uncompetitive substrate inhibition; recombinant; pH 8, 25 °C; Km(thio-NAD+) 0.00012 ± 2e-05 M, Vmax/Km(thio-NADH) 2800 ± 500 M^-1 s^-1, Ki(thio-NAD+) 0.00049 ± 1e-05 M, kcat 0.34 ± 0.03 s^-1

Reaction: H2O + IMP + thio-NAD+ <-> H+ + XMP + thio-NADH (SABIO-RK)